A lipid-related gene of Danio rerio (LIPID MAPS Proteome Database).

GO function: heme binding (IEA); peroxidase activity (IDA); prostaglandin-endoperoxide synthase activity (IEA)
GO process: cellular response to organic cyclic compound (IDA); cyclooxygenase pathway (IEA); inflammatory response (IEA); regulation of blood pressure (IEA); response to oxidative stress (IEA)
Domains: Epidermal growth factor-like domain; Haem peroxidase, animal; Haem_peroxidase; Prostaglandin G/H synthase 2

Together, these records describe ptgs2a, prostaglandin-endoperoxide synthase 2a (Danio rerio).